MNXR196823: (indol-3-yl)acetate,NADH:oxygen oxidoreductase (2-hydroxylating)

Reaction: NADH (MNXM10) + H(+) (MNXM1) + (indol-3-yl)acetate (MNXM383) + O2 (MNXM735438) = 2-hydroxy-(1H-indol-3-yl)acetate (MNXM1363656) + NAD(+) (MNXM8) + H2O (WATER)
Mass and charge balanced.
Compounds:
- NADH (MNXM10; chebi:57945), C21H27N7O14P2, charge -2, SMILES NC(=O)C1=CN([C@@H]2O[C@H](COP(=O)([O-])OP(=O)([O-])OC[C@H]3O[C@@H](N4C=NC5=C4N=CN=C5N)[C@H](O)[C@@H]3O)[C@@H](O)[C@H]2O)C=CC1
- H(+) (MNXM1; mnx:PROTON), H, charge 1, SMILES [H+]
- (indol-3-yl)acetate (MNXM383; chebi:30854), C10H8NO2, charge -1, SMILES O=C([O-])CC1=CNC2=C1C=CC=C2
- O2 (MNXM735438; chebi:15379), O2, charge 0, SMILES O=O
- 2-hydroxy-(1H-indol-3-yl)acetate (MNXM1363656; chebi:136436), C10H8NO3, charge -1, SMILES O=C([O-])CC1=C(O)NC2=C1C=CC=C2
- NAD(+) (MNXM8; chebi:57540), C21H26N7O14P2, charge -1, SMILES NC(=O)C1=CC=C[N+]([C@@H]2O[C@H](COP(=O)([O-])OP(=O)([O-])OC[C@H]3O[C@@H](N4C=NC5=C4N=CN=C5N)[C@H](O)[C@@H]3O)[C@@H](O)[C@H]2O)=C1
- H2O (WATER; mnx:WATER), H2O, charge 0, SMILES [H]O[H]
EC numbers: 1.14.13.235 (indole-3-acetate monooxygenase)

The same reaction in each source database:
- KEGG R11730 ((indol-3-yl)acetate,NADH:oxygen oxidoreductase (2-hydroxylating)): Indole-3-acetate + NADH + H+ + Oxygen <=> (2-Hydroxy-1H-indol-3-yl)acetate + NAD+ + H2O
- MetaCyc RXN-14711: (indol-3-yl)acetate + dioxygen + NADH + H+ => (2-hydroxy-1H-indol-3-yl)acetate + H2O + NAD+
- Rhea 41211: (indol-3-yl)acetate + NADH + O2 + H(+) = 2-hydroxy-(1H-indol-3-yl)acetate + NAD(+) + H2O
